# Hair
Organism: Homo sapiens
Source: UniProt tissue, tissue

Members (5):
ALOX15B, KRT14, KRT72, KRT73, KRT74